SREBF2 (sterol regulatory element binding transcription factor 2)
Signalling relations curated in SPIKE. Organism: Homo sapiens.

Member of: SREBPs (family)
Upstream: CASP1 activates (+) SREBF2 by indirect. promotes processing of SREBP-2 by the S1P and S2P proteases and nuclear localization [Gurcel 2006, PMID 16990137]
Downstream: SREBF2 activates (+) Lipid Biosynthesis by indirect. transcriptional upregulation of lipogenic enzymes [Horton 1999, PMID 10327282]
Interacts with: OS9 (Y2H) [PMID 20936779]; NFYC (Y2H) [PMID 20936779]; CREB1 (Y2H) [PMID 20936779]; ABLIM2 (Y2H) [PMID 20936779]; GOLGB1 (Y2H) [PMID 20936779]; UBE2I (IP) [PMID 16713569]; SPTBN1 (Y2H) [PMID 20936779]; CASP8AP2 (Y2H) [PMID 20936779]; ZYX (Y2H) [PMID 20936779]; PIAS1 (Y2H) [PMID 20936779]; ZMYM2 (Y2H) [PMID 20936779]; SMAD3 (Y2H) [PMID 15527767, 17145710]; NFYA (Y2H) [PMID 20936779]; COPS5 (Y2H) [PMID 20936779]; ARHGEF1 (Y2H) [PMID 20936779]; EGR1 (Y2H) [PMID 20936779]; PIAS3 (Y2H) [PMID 20936779]; ABLIM1 (Y2H) [PMID 20936779]; RAB11B (Y2H) [PMID 17145710]; HSPA5 (Y2H) [PMID 20936779]; HNF4A (IP) [PMID 12855700, 16713569, 19179483]; ATF7IP (Y2H) [PMID 20936779]; ZDHHC17 (Y2H) [PMID 20936779]; ATXN1 (Y2H) [PMID 20936779]; ITGB4 (Y2H) [PMID 20936779]
Interacts with: PSMD4 (Y2H) [PMID 20936779]; SP1 (IP) [PMID 16713569]; TTC1 (Y2H) [PMID 20936779]; FHL3 (Y2H) [PMID 20936779]; PIAS2 (Y2H) [PMID 20936779]; CREBBP (IP) [PMID 16713569]; SLC4A4 (Y2H) [PMID 20936779]; ARRB1 (Y2H) [PMID 20936779]